An enzyme

The enzyme described above: Transferred to 3.4.21.36 and 3.4.21.37
EC 3.4.4.7
Class: Hydrolases > Acting on peptide bonds (peptidases) > Peptidyl peptide hydrolases (deleted sub-subclass)

[Comment]
Transferred entry: elastase. Now covered by EC 3.4.21.36, pancreatic elastase and EC 3.4.21.37, leukocyte elastase

[History]
EC 3.4.4.7 created 1961, deleted 1972
